A KEGG ortholog group

## Pathways
- Toll and Imd signaling pathway (map04624)

## Functional classification
- KEGG Orthology (KO) > Brite Hierarchies > Protein families: signaling and cellular processes > Transporters
- Transporters > Other transporters > Pores ion channels

Name of this ortholog: diptericin
KEGG ortholog K20669
Symbol: DPT

## Genes in model organisms
- Drosophila melanogaster (fruit fly): DptB, DptA

## Cross-references
- TC: 1.C.115.1.1 1.C.115.1.2

## References
- Wicker C et al. Insect immunity. Characterization of a Drosophila cDNA encoding a novel member of the diptericin family of immune peptides. J Biol Chem 265:22493-8 (1990) PMID:2125051
- Hedengren M et al. Expression and evolution of the Drosophila attacin/diptericin gene family. Biochem Biophys Res Commun 279:574-81 (2000) PMID:11118328
